Equation: lactose + H2O = beta-D-galactose + D-glucose
Left side:
- lactose: CHEBI:17716; formula C12H22O11, charge 0; SMILES OC[C@H]1O[C@@H](O[C@H]2[C@H](O)[C@@H](O)C(O)O[C@@H]2CO)[C@H](O)[C@@H](O)[C@H]1O
- H2O [water]: CHEBI:15377; formula H2O, charge 0; SMILES O
Right side:
- beta-D-galactose [β-D-galactose]: CHEBI:27667; formula C6H12O6, charge 0; SMILES OC[C@H]1O[C@@H](O)[C@H](O)[C@@H](O)[C@H]1O
- D-glucose [D-glucopyranose]: CHEBI:4167; formula C6H12O6, charge 0; SMILES OC[C@H]1OC(O)[C@H](O)[C@@H](O)[C@@H]1O
Reaction SMILES (left to right): OC[C@H]1O[C@@H](O[C@H]2[C@H](O)[C@@H](O)C(O)O[C@@H]2CO)[C@H](O)[C@@H](O)[C@H]1O.[H]O[H]>>OC[C@H]1O[C@@H](O)[C@H](O)[C@@H](O)[C@H]1O.OC[C@H]1OC(O)[C@H](O)[C@@H](O)[C@@H]1O
Status: approved, chemically balanced.
General form of 1 reaction(s):
- beta-lactose + H2O = beta-D-galactose + beta-D-glucose (RHEA:28659)

Enzymes curated in Swiss-Prot (4 proteins, 4 organisms):
- Homo sapiens (Human): LCT (P09848; physiological direction left-to-right; experimental; PMID:12594539, PMID:16400612, PMID:3929764, PMID:9762914)
- Oryctolagus cuniculus (Rabbit): LCT (P09849; physiological direction left-to-right; experimental; PMID:1388157)
- Rattus norvegicus (Rat): Lct (Q02401; physiological direction left-to-right; experimental; PMID:4752949)
- Ovis aries (Sheep): LCT (W5PLZ6; physiological direction left-to-right; by similarity)

Literature: PMID:5774775, PMID:10692580, PMID:6814489, PMID:4752949

Enzyme classification: EC 3.2.1.108, lactase
Gene Ontology function: GO:0000016 lactase activity
Cross-references: EcoCyc BETAGALACTOSID-RXN; MetaCyc BETAGALACTOSID-RXN; KEGG R01100
Rhea entry RHEA:10076.
